DNAH3 (Homo sapiens): relations recorded in Comparative Toxicogenomics Database
This database curates links between chemicals and genes. Its gene-to-gene pairs are inferred by rule, often only because both genes are linked to the same chemical, so the cited papers may not show a direct effect.

DNAH3 is affected by 3,3',4,4'-tetrachlorobiphenyl [PMID 20638727]; CGP 52608 [PMID 28238834]; Licochalcone B [PMID 33647349]; N(alpha)-methyl-L-tryptophan [PMID 31054353]; aflatoxin B1 [PMID 30157460]; amphotericin B [PMID 28534445]; benzo[a]pyrene [PMID 30157460]; benzo[a]pyrene diol epoxide I [PMID 19150397]; bisphenol A [PMID 31601247]; bisphenol F [PMID 31601247]; butane-2,3-dione [PMID 30710127]; fonofos [PMID 22847954]; fulvestrant [PMID 31601247]; haloperidol [PMID 34122009]; parathion [PMID 22847954]; pentane-2,3-dione [PMID 30710127]; terbufos [PMID 22847954]; urethane [PMID 28818685].
DNAH3 is in a complex with RORA.